OhcR - Desulfovibrionales
Desulfovibrionales, RegPrecise 3

Biological process: Energy metabolism
Regulator family: Fis
Regulator type: Transcription factor
Genomes: Desulfovibrio desulfuricans G20 (2 genes); Desulfovibrio vulgaris Hildenborough (3 genes); Desulfovibrio vulgaris str. Miyazaki F (3 genes); Desulfohalobium retbaense DSM 5692 (2 genes); Desulfovibrio salexigens DSM 2638 (4 genes); Desulfovibrio magneticus RS-1 (2 genes)
Most common sites: ACATATGTCTAACCATATGA, CCATATGATTAGACATTATC, CCAGATGATGCATCGATTGA, CATCATGATGCGTCATGTGC, CAGCATGGCGCAACATGTGC, CCATATGTCGCATCATATGC

Regulated gene orthologs, most conserved first:
- ohcC (Cytochrome B561): 5 of 6 genomes (DVU3145, DvMF_1695, Dret_0166, Desal_0832, DMR_33610)
- Desal_0830 (iron-sulfur cluster-binding protein): 2 of 6 genomes (Dde_0656, Desal_0830)
